Organism: Arabidopsis thaliana
Assembly: Heterotetramer

Components:
myo-inositol hexakisphosphate (CHEBI:17401), 1 copy
zinc(2+) (CHEBI:29105), 3 copies
TIR1 (Protein TRANSPORT INHIBITOR RESPONSE 1, UniProt Q570C0), 1 copy
CUL1 (Cullin-1, UniProt Q94AH6), 1 copy
ASK5 (SKP1-like protein 5, UniProt Q9M1X4), 1 copy
RBX1B (RING-box protein 1b, UniProt Q9M2B0), 1 copy

Ligands: indole-3-acetic acid (IAA) (CHEBI:16411)
EC: 2.3.2.27
Evidence: biological system reconstruction evidence based on inference from background scientific knowledge used in manual assertion (ECO:0005547)
References: PMID 17410169, PMID 21554755

Complex: SCF(TIR1) ubiquitin ligase complex, variant CUL1-RBX1B-ASK5
Complex Portal accession: CPX-1539
Also called: CRL1 complex; Cullin-RING Ligase 1 complex; Cullin-RING ubiquitin Ligase 1 complex; Cullin-Really Interesting New Gene E3 Ligase 1; Cullin-RING E3 ubiquitin ligase 1; SCF-TIR1 ubiquitin-ligase complex

SCF-TIR1 is a member of the SCF (Skp1-Cullin-F-box) E3 ubiquitin ligase family, which catalyse the last step of ubiquitination cascade, promoting transfer of ubiquitin from an E2 enzyme to form a covalent bond with a substrate lysine. It perceives auxin signal and degrades Aux/IAA transcription repressors.

Properties: CUL1 is elongated and functions as a scaffold in the complex. ASK5 binds to the N-terminal region of CUL1 and acts as an adapter recruiting the F-box protein TIR1 which binds to indole-3-acetic acid (IAA) and the substrate, Aux/IAA transcription repressors. RBX1B binds to the C-terminal cullin-homology domain of CUL1 and recruits E2 enzyme. The leucine-rich repeat domain of TIR1 contains an inositol hexakisphosphate co-factor and recognizes auxin and the Aux/IAA polypeptide substrate through a single surface pocket. Anchored to the base of the TIR1 pocket, auxin binds to a partially promiscuous site. Docked on top of auxin, the Aux/IAA substrate peptide occupies the rest of the TIR1 pocket and completely encloses the hormone-binding site. By filling in a hydrophobic cavity at the protein interface, auxin enhances the TIR1-substrate interactions by acting as a molecular glue.

Gene Ontology: response to auxin (GO:0009733); SCF ubiquitin ligase complex (GO:0019005); auxin-activated signaling pathway (GO:0009734)